Reactions with no subsystem in an organism that the file does not name (part 3 of 3)
Subsystem of OptFlux repository model iMA789, a genome-scale metabolic model of an organism that the file does not name. It holds 744 reactions.

- GLY + SUCCOA => A5LEVULINATE + COA + CO2 in the cytosol. 5-aminolevulinate synthase, no gene assigned.
- FOR + NAD => CO2 + NADH + H H1 in the cytosol. formate dehydrogenase, no gene assigned.
- COA + PAC + ATP => PACCOA + PPI + AMP in the cytosol. Phenylacetate--CoA ligase, no gene assigned.
- PREPHENATE + NAD => PHPPYR + CO2 + NADH + H H1 in the cytosol. prephenate dehydrogenase, no gene assigned.
- PHPPYR + O2 => CO2 + HOMOGENTISATE in the cytosol. 4-hydroxyphenylpyruvate dioxygenase, no gene assigned.
- O2 + HOMOGENTISATE => MACETOACETATE in the cytosol. Homogentisate 1,2-dioxygenase, no gene assigned.
- MACETOACETATE <=> FACETOACETATE in the cytosol. maleylacetoacetate isomerase, no gene assigned.
- FACETOACETATE + H2O => FUM + KBUT in the cytosol. Fumarylacetoacetase, no gene assigned.
- PR4SAIMID <=> FUM + AICAR in the cytosol. Adenylosuccinate lyase, no gene assigned.
- PHPPYR + O2 => CO2 + L4HMACID in the cytosol. 4-hydroxyphenylpyruvic acid dioxygenase/4-hydroxymandelate synthase, no gene assigned.
- L4HMACID + 0.5 O2 => HPGLYOXYLATE + H2O in the cytosol. glycolate oxidase/4-hydroxymandelate oxidase, no gene assigned.
- CHORISMATE + GLN => AN + PYR + GLT in the cytosol. Anthranilate synthase, no gene assigned.
- AN + PRPP => N5PRANTHRA + PPI in the cytosol. Anthranilate phosphoribosyltransferase, no gene assigned.
- N5PRANTHRA => CPADRIBULOSEP in the cytosol. Phosphoribosylanthranilate isomerase, no gene assigned.
- CPADRIBULOSEP => I3GLP + CO2 + H2O in the cytosol. indole-3-glycerol-phosphate synthase, no gene assigned.
- I3GLP + SER => TRP + GAP + H2O in the cytosol. Tryptophan synthase alpha subunit, no gene assigned.
- XYL5P + ERY4P <=> F6P + GAP in the cytosol. Transketolase, no gene assigned.
- MAN6P <=> F6P in the cytosol. Mannose-6-phosphate isomerase, no gene assigned.
- F6P + GLN => GA6P + GLT in the cytosol. Glucosamine--fructose-6-phosphate aminotransferase (isomerizing), no gene assigned.
- GA6P + H2O => NH3 + F6P in the cytosol. Glucosamine-6-phosphate isomerase, no gene assigned.
- GA6P <=> GLUCOSAMINE1P in the cytosol. phosphoglucosamine mutase, no gene assigned.
- F1P <=> T3 + GAP in the cytosol. Fructose-bisphosphate aldolase, no gene assigned.
- T3 + NAD + H2O => DGLYCERATE + NADH + H H1 in the cytosol. Aldehyde dehydrogenase (NAD+), no gene assigned.
- TRP + O2 => FKYN in the cytosol. tryptophan 2,3-dioxygenase, no gene assigned.
- FKYN + H2O => FOR + KYN in the cytosol. N-Formylkynurenine amidohydrolase, no gene assigned.
- KYN + H2O => ALA + AN in the cytosol. L-Kynurenine hydrolase, no gene assigned.
- FKYN + H2O => FAN + ALA in the cytosol. Formylkynurenine hydrolase, no gene assigned.
- FAN + H2O => FOR + AN in the cytosol. N-Formylanthranilate amidohydrolase, no gene assigned.
- I3GLP => INDOLE + GAP in the cytosol. Tryptophan synthase alpha subunit, no gene assigned.
- INDOLE + SER => TRP + H2O in the cytosol. Tryptophan synthase alpha subunit, no gene assigned.
- GLN + CHORISMATE => ADCHOR + GLT in the cytosol. Aminodeoxychorismate synthase, no gene assigned.
- ADCHOR => PABENZOATE + PYR in the cytosol. Aminodeoxychorismate lyase, no gene assigned.
- PABENZOATE + DPTERINPP => DIHTDROPTEROATE + PPI in the cytosol. Dihydropteroate synthase, no gene assigned.
- PABENZOATE + AHMDPTERIDINE => DIHTDROPTEROATE + H2O in the cytosol. Dihydropteroate synthase, no gene assigned.
- CHORISMATE => ICHOR in the cytosol. isochorismate synthase, no gene assigned.
- METHTHF + NADP <=> NADPH + METHENYLTHF in the cytosol. Methylenetetrahydrofolate dehydrogenase (NADP+), no gene assigned.
- METHENYLTHF + H2O => F5THF + H H1 in the cytosol. Aminomethyltransferase, no gene assigned.
- KISOVALERATE + METHTHF + H2O => DDPAN + THF in the cytosol. 3-methyl-2-oxobutanoate hydroxymethyltransferase, no gene assigned.
- F10THF + H2O => THF + FOR in the cytosol. Formyltetrahydrofolate deformylase, no gene assigned.
- PAP + H2O => PI + AMP in the cytosol. 3',5'-bisphosphate nucleotidase, no gene assigned.
- PLIPOYLLYSINE + GLY => AMDLGCVH + CO2 in the cytosol. Glycine dehydrogenase (decarboxylating), no gene assigned.
- ATP + PRFGLYCINEAMIDE => ADP + PI + PRAIMIDAZOLE in the cytosol. phosphoribosylformylglycinamidine cyclo-ligase, no gene assigned.
- PRAIMIDAZOLE + CO2 => PRIBCAIMID in the cytosol. Phosphoribosylaminoimidazole carboxylase, no gene assigned.
- ATP + PRIBCAIMID + ASP <=> ADP + PI + PR4SAIMID in the cytosol. Phosphoribosylaminoimidazole-succinocarboxamide synthetase, no gene assigned.
- GLY + ACAL <=> THR in the cytosol. L-Allothreonine acetaldehyde-lyase, no gene assigned.
- THR + NAD => AOXOBUT + NADH + H H1 in the cytosol. L-threonine 3-dehydrogenase, no gene assigned.
- AOXOBUT + COA => GLY + ACOA in the cytosol. Glycine C-acetyltransferase, no gene assigned.
- AOXOBUT => AACETONE + CO2 in the cytosol. spontaneous, no gene assigned.
- OSUCHSER + H2O => NH3 + OXOBUTANOATE + SUCC in the cytosol. cystathionine gamma-synthase, no gene assigned.
- CIT <=> CACONITATE + H2O in the cytosol. Aconitate hydratase 2, no gene assigned.
- PEP + ERY4P + H2O => DAHP + PI in the cytosol. 2-dehydro-3-deoxyphosphoheptonate aldolase, no gene assigned.
- DAHP => PI + DQUINATE in the cytosol. 3-dehydroquinate synthase, no gene assigned.
- DQUINATE <=> DSHIK + H2O in the cytosol. 3-dehydroquinate dehydratase, no gene assigned.
- PIPER + NAD + 2 H2O => AMINOVAL + NADH + H H1 in the cytosol. piperideine dehydrogenase, no gene assigned.
- HISTIDINOLP + H2O => HISTIDINOL + PI in the cytosol. Histidinol-phosphatase, no gene assigned.
- HISTIDINOL + 2 NAD + H2O => HIS + 2 NADH + 2 H H1 in the cytosol. Histidinol dehydrogenase, no gene assigned.
- HIS => NH3 + UROCANATE in the cytosol. Histidine ammonia-lyase, no gene assigned.
- UROCANATE + H2O => IMI5PROP in the cytosol. Urocanate hydratase, no gene assigned.
- IMI5PROP + H2O => NFORMIGLU in the cytosol. Imidazolonepropionase, no gene assigned.
- NFORMIGLU + H2O => GLT + FORMAMIDE in the cytosol. formimidoylglutamase, no gene assigned.
- SER3P + H2O => SER + PI in the cytosol. Phosphoserine phosphatase, no gene assigned.
- SER => PYR + NH3 in the cytosol. Threonine dehydratase, no gene assigned.
- SER => PYR + NH3 in the cytosol. L-serine ammonia-lyase, no gene assigned.
- GLN + PRPP + H2O => BRIBAMINP + PPI + GLT in the cytosol. Amidophosphoribosyltransferase, no gene assigned.
- GLN + H2O => NH3 + GLT in the cytosol. Glutaminase, no gene assigned.
- PRIBULOFAICARP + GLN => DEIGP + AICAR + GLT in the cytosol. imidazole glycerol phosphate synthase, no gene assigned.
- DEIGP => IACETOLP + H2O in the cytosol. Imidazoleglycerol-phosphate dehydratase, no gene assigned.
- GLN + ASP + ATP + H2O => GLT + ASN + PPI + AMP in the cytosol. asparagine synthetase (glutamine-hydrolysing), no gene assigned.
- ASN + H2O => NH3 + ASP in the cytosol. Asparaginase, no gene assigned.
- ASP => BALA + CO2 in the cytosol. Aspartate 1-decarboxylase, no gene assigned.
- ASP + O2 + H2O => OXACET + NH3 + H2O2 in the cytosol. L-aspartate oxidase, no gene assigned.
- ASP + ATP <=> BASPARTYLP + ADP in the cytosol. Aspartate kinase, no gene assigned.
- FAD + ASP => FADH2 + IMINOASPARTATE in the cytosol. L-aspartate oxidase, no gene assigned.
- O2 + ASP => H2O2 + IMINOASPARTATE in the cytosol. L-aspartate oxidase, no gene assigned.
- UBIQON + ASP => UBIQOL + IMINOASPARTATE in the cytosol. L-aspartate oxidase, no gene assigned.
- MK + ASP => MKH2 + IMINOASPARTATE in the cytosol. L-aspartate oxidase, no gene assigned.
- ASN + 0.5 O2 => HYDROXYASN + H2O in the cytosol. oxygenase/asparagine oxygenase, no gene assigned.
- HYDROXYASN + ATP => ADP + PHYDROXYASN in the cytosol. myo-inositol phosphate synthase, no gene assigned.
- ATP + DEAMIDONAD + GLN + H2O => AMP + PPI + NAD + GLT in the cytosol. NAD(+) synthetase (glutamine-hydrolysing), no gene assigned.
- NSUC26DAP + H2O => DAPIM + SUCC in the cytosol. Succinyl-diaminopimelate desuccinylase, no gene assigned.
- DAPIM <=> MDAPIM in the cytosol. Diaminopimelate epimerase, no gene assigned.
- MDAPIM => CO2 + LYS in the cytosol. Diaminopimelate decarboxylase, no gene assigned.
- LYS => CADA + CO2 in the cytosol. lysine decarboxylase, no gene assigned.
- NAD + IMP + H2O => XNSN5P + NADH + H H1 in the cytosol. IMP dehydrogenase, no gene assigned.
- DCTP + H2O => PPI + DCMP in the cytosol. ucleoside triphosphate pyrophosphohydrolase, no gene assigned.
- DCMP + H2O => DC + PI in the cytosol. Adenosine kinase, no gene assigned.
- DC + H2O => NH3 + DU in the cytosol. Cytidine deaminase, no gene assigned.
- DU + ATP => DUMP + ADP in the cytosol. thymidine kinase, no gene assigned.
- URA + DR1P <=> DU + PI in the cytosol. Purine-nucleoside phosphorylase, no gene assigned.
- DCMP + ATP <=> DCDP + ADP in the cytosol. Cytidylate kinase, no gene assigned.
- CMP + ATP <=> CDP + ADP in the cytosol. Cytidylate kinase, no gene assigned.
- CTP + H2O => NH3 + UTP in the cytosol. dCTP deaminase, no gene assigned.
- GALC1P + UTP => UDPGAL + PPI in the cytosol. UTP--hexose-1-phosphate uridylyltransferase, no gene assigned.
- UDPGAL <=> UDPGLU in the cytosol. UDP-glucose 4-epimerase, no gene assigned.
- UDPGLU + 2 NAD + H2O => UDPGLUCUR + 2 NADH + 2 H H1 in the cytosol. UDP-glucose 6-dehydrogenase, no gene assigned.
- GLC1P + UTP <=> UDPGLU + PPI in the cytosol. UTP--glucose-1-phosphate uridylyltransferase, no gene assigned.
- UDPGLU + GLC6P => UDP + TRE6P in the cytosol. trehalose-phosphate synthase, no gene assigned.
- TRE6P + H2O => TRE + PI in the cytosol. trehalose phosphatase, no gene assigned.
- TRE + H2O => 2 GLC in the cytosol. alpha,alpha-trehalase, no gene assigned.
- GLC + ATP => GLC6P + ADP in the cytosol. glucokinase-glc, no gene assigned.
- GLC + NAD => GLCLAC + NADH in the cytosol. D-glucose dehydrogenase (NAD(P)+), no gene assigned.
- GLCLAC + H2O => GLUC in the cytosol. Gluconolactonase, no gene assigned.
- ATP + GLUC => P6GLUCONATE + ADP in the cytosol. Gluconokinase, no gene assigned.
- GLC <=> FRU in the cytosol. Xylose isomerase, no gene assigned.
- ATP + FRU => ADP + F1P in the cytosol. D-fructose 1-phosphotransferase, no gene assigned.
- ATP + F1P => ADP + F16DP in the cytosol. 1-phosphofructokinase, no gene assigned.
- FRU + ATP => F6P + ADP in the cytosol. Fructokinase, no gene assigned.
- GLC + PIn => GLC6P + PIn-1 in the cytosol. Polyphosphate-glucose phosphotransferase, no gene assigned.
- PIn-1 + ATP <=> PIn + ADP in the cytosol. Polyphosphate kinase, no gene assigned.
- bGLC + PIn => bGLC6P + PIn-1 in the cytosol. Polyphosphate-glucose phosphotransferase, no gene assigned.
- bGLC <=> GLC in the cytosol. Aldose 1-epimerase, no gene assigned.
- MLT <=> TRE in the cytosol. trehalose synthase treS  (TreS Pathway), no gene assigned.
- UDP + ATP <=> UTP + ADP in the cytosol. Nucleoside-diphosphate kinase, no gene assigned.
- ATP + UTP + NH3 => ADP + PI + CTP in the cytosol. CTP synthetase, no gene assigned.
- CTP + H2O => PPI + CMP in the cytosol. ucleoside triphosphate pyrophosphohydrolase, no gene assigned.
- 0.6 ATP + 0.826 GTP + 1.031 CTP + 0.662 UTP + 1.25 ATP => 1.25 ADP + 1.25 PI + RNA + 3.119 PPI in the cytosol. RNA synthesis (lumped reaction), no gene assigned.
- UTP + H2O => PPI + UMP in the cytosol. ucleoside triphosphate pyrophosphohydrolase, no gene assigned.
- PROPIONYLACP + 7 MALACP + 14 NADPH => 14 NADP + C170ACP + 7 CO2 + 7 ACP in the cytosol. Heptadecanoyl-[acyl-carrier protein] synthesis (lumped reaction), no gene assigned.
- ACACP + 3 MALACP + 6 NADPH => 6 NADP + C080ACP + 3 CO2 + 3 ACP in the cytosol. Octanoyl-[acyl-carrier protein] synthesis (lumped reaction), no gene assigned.
- ACACP + 4 MALACP + 8 NADPH => 8 NADP + C100ACP + 4 CO2 + 4 ACP in the cytosol. Decanoyl-[acyl-carrier protein] synthesis (lumped reaction), no gene assigned.
- ACACP + 5 MALACP + 10 NADPH => 10 NADP + C120ACP + 5 CO2 + 5 ACP in the cytosol. Dodecanoyl-[acyl-carrier protein] synthesis (lumped reaction), no gene assigned.
- ACACP + 6 MALACP + 12 NADPH => 12 NADP + C140ACP + 6 CO2 + 6 ACP in the cytosol. Tetradecanoyl-[acyl-carrier protein] synthesis (lumped reaction), no gene assigned.
- ACACP + 7 MALACP + 14 NADPH => 14 NADP + C160ACP + 7 CO2 + 7 ACP in the cytosol. Hexadecanoyl-[acyl-carrier protein] synthesis (lumped reaction), no gene assigned.
- ACACP + 8 MALACP + 15 NADPH => 15 NADP + C181ACP + 8 CO2 + 8 ACP in the cytosol. Oleoyl-[acyl-carrier protein] synthesis (lumped reaction), no gene assigned.
- C060COA + FAD => FADH2 + THCOA in the cytosol. hexanoyl-CoA oxidase, no gene assigned.
- THCOA + FADH2 + 0.5 O2 => EHCOA + FAD in the cytosol. salicylate hydroxylase/hexenoyl-CoA monooxygenase, no gene assigned.
- UBIQON + GLYCOLATE => UBIQOL + GLYOX in the cytosol. (S)-2-hydroxy-acid oxidase, no gene assigned.
- ORN => CO2 + PUTRESCINE in the cytosol. Ornithine decarboxylase, no gene assigned.
- COA + MAACOA => PROPIONYLCOA + ACOA in the cytosol. Acetyl-CoA C-acyltransferase, no gene assigned.
- PI + MTADENOSINE => AD + MTRP in the cytosol. methylthio-D-ribosyltransferase, no gene assigned.
- MTRP => MTRIP in the cytosol. Spermidine synthase, no gene assigned.
- HBC + SAMET => MBC + AHOMOCYC in the cytosol. hypothetical protein, no gene assigned.
- MK + GLYCOLATE => MKH2 + GLYOX in the cytosol. (S)-2-hydroxy-acid oxidase, no gene assigned.
- O2 + DIHOROT => H2O2 + OROTATE in the cytosol. Dihydroorotate oxidase, no gene assigned.
- LXYLULOSE5P + ADP <=> LXYLULOSE + ATP in the cytosol. L-xylulokinase, no gene assigned.
- LLYXOSE <=> LXYLULOSE in the cytosol. sugar isomerase, no gene assigned.
- XYLITOL + NAD => DXYL + NADH + H H1 in the cytosol. D-xylulose reductase, no gene assigned.
- XYL <=> DXYL in the cytosol. Xylose isomerase, no gene assigned.
- DXYL <=> DLYXOSE in the cytosol. D-lyxose ketol-isomerase, no gene assigned.
- LLYXOSE <=> DLYXOSE in the cytosol. D-lyxose ketol-isomerase, no gene assigned.
- DXYL + ATP => XYL5P + ADP in the cytosol. Xylulokinase, no gene assigned.
- LRIBULOSE5P <=> XYL5P in the cytosol. L-ribulose-5-phosphate 4-epimerase, no gene assigned.
- XYL5P <=> RIBUL1P in the cytosol. ribulose phosphate 3-epimerase, no gene assigned.
- RIBUL1P => HBUTP + FOR in the cytosol. 3,4-dihydroxy-2-butanone 4-phosphate synthase, no gene assigned.
- LRIBULOSE <=> LARABINOSE in the cytosol. L-arabinose isomerase, no gene assigned.
- ETH + H2O2 => 2 H2O + ACAL in the cytosol. catalase, no gene assigned.
- NAD + XAN + H2O => NADH + URATE + H H1 in the cytosol. Xanthine dehydrogenase, no gene assigned.
- URATE + O2 + H2O => HIU + CO2 + H2O2 in the cytosol. urate oxidase, no gene assigned.
- HIU + H2O => ALLANTOIN in the cytosol. spontaneous, no gene assigned.
- ALLANTOIN + H2O => ALLANTOATE in the cytosol. Allantoinase, no gene assigned.
- ALLANTOATE + H2O => UGLYCOLATE + UREA in the cytosol. Allantoicase, no gene assigned.
- UGLYCOLATE + H2O => CO2 + 2 NH3 + GLYOX in the cytosol. Ureidoglycolate hydrolase, no gene assigned.
- PRPP + HYXN => IMP + PPI in the cytosol. Hypoxanthine phosphoribosyltransferase, no gene assigned.
- NAD + HYXN + H2O => NADH + XAN + H H1 in the cytosol. Xanthine dehydrogenase, no gene assigned.
- PRPP + URA => PPI + UMP in the cytosol. Uracil phosphoribosyltransferase, no gene assigned.
- PRPP + AIC => AICAR + PPI in the cytosol. Adenine phosphoribosyltransferase, no gene assigned.
- ATP + PRPP => PRIBATP + PPI in the cytosol. ATP phosphoribosyltransferase, no gene assigned.
- PRIBATP + H2O => PRIBAMP + PPI in the cytosol. Phosphoribosyl-ATP pyrophosphatase, no gene assigned.
- PRIBAMP + H2O => PRIBOFAICARP in the cytosol. Phosphoribosyl-AMP cyclohydrolase, no gene assigned.
- PRIBOFAICARP => PRIBULOFAICARP in the cytosol. N-(5'-phospho-D-ribosylformimino)-5-amino-1-(5''-phosphoribosyl)-4- imidazole carboxamide isomerase, no gene assigned.
- NAC + PRPP => NTNUC + PPI in the cytosol. Nicotinate phosphoribosyltransferase, no gene assigned.
- RIB + ATP => R5P + ADP in the cytosol. ribokinase, no gene assigned.
- DRIB + ATP => DR5P + ADP in the cytosol. Ribokinase, no gene assigned.
- DR5P => ACAL + GAP in the cytosol. Deoxyribose-phosphate aldolase, no gene assigned.
- DDG + NAD => KDG + NADH + H H1 in the cytosol. 2-deoxy-D-gluconate 3-dehydrogenase, no gene assigned.
- KDG + ATP => KD6PGLUCONATE + ADP in the cytosol. 2-dehydro-3-deoxygluconokinase, no gene assigned.
- KD6PGLUCONATE => GAP + PYR in the cytosol. 2-dehydro-3-deoxyphosphogluconate aldolase, no gene assigned.
- RMN <=> RHAMN in the cytosol. L-rhamnose isomerase, no gene assigned.
- RHAMN + ATP => ADP + RHAMN1P in the cytosol. rhamnulokinase, no gene assigned.
- CELB + H2O => 2 GLC in the cytosol. beta-glucosidase, no gene assigned.
- MAN1P <=> MAN6P in the cytosol. Phosphomannomutase, no gene assigned.
- MAN1P + GTP => GMAN + PPI in the cytosol. Mannose-1-phosphate guanylyltransferase, no gene assigned.
- GMAN => G4D6DMAN + H2O in the cytosol. GDP-mannose 4,6-dehydratase, no gene assigned.
- MELI + H2O => GLC + GLAC in the cytosol. Alpha-galactosidase, no gene assigned.
- GALC + ATP <=> GALC1P + ADP in the cytosol. Galactokinase, no gene assigned.
- LACTOSE + H2O => GLAC + GLC in the cytosol. Beta-galactosidase, no gene assigned.
- GALACTINOL + H2O => GLAC + MYOINOSITOL in the cytosol. Alpha-galactosidase, no gene assigned.
- NAD + MYOINOSITOL => NADH + K2MINOSITOL + H H1 in the cytosol. Myo-inositol 2-dehydrogenase, no gene assigned.
- K2MINOSITOL => DKDI + H2O in the cytosol. myo-inositol catabolism protein IolE, no gene assigned.
- DKDI + H2O => DGA in the cytosol. myo-inositol catabolism protein IolD, no gene assigned.
- DGA => DKH in the cytosol. myo-inositol catabolism protein IolB, no gene assigned.
- DKH + ATP => DKHP + ADP in the cytosol. 5-dehydro-2-deoxygluconokinase, no gene assigned.
- DKHP => MSALD + GAP in the cytosol. 2-Deoxy-5-keto-D-gluconic acid 6-phosphate Dihydroxyacetone phosphate lyase, no gene assigned.
- STACHYOSE + H2O => RAF + GLAC in the cytosol. Alpha-galactosidase, no gene assigned.
- RAF + H2O => GLAC + SUCROSE in the cytosol. Alpha-galactosidase, no gene assigned.
- SUCROSE + H2O => GLC + FRU in the cytosol. Alpha-glucosidase, no gene assigned.
- EPM + H2O => MAN + GLAC in the cytosol. Alpha-galactosidase, no gene assigned.
- MAN + ATP => MAN6P + ADP in the cytosol. Mannokinase, no gene assigned.
- GGL + H2O => GL + GLAC in the cytosol. Alpha-galactosidase, no gene assigned.
- MELIT + H2O => SOT + GLAC in the cytosol. Alpha-galactosidase, no gene assigned.
- MLT + H2O => 2 GLC in the cytosol. Alpha-glucosidase, no gene assigned.
- SAL6P + H2O => GLC6P + HXMP in the cytosol. 6-phospho-beta-glucosidase, no gene assigned.
- SAL6P + H2O => bGLC6P + HXMP in the cytosol. 6-phospho-beta-glucosidase, no gene assigned.
- DARABITOL + NAD => DXYL + NADH + H H1 in the cytosol. D-arabinitol 4-dehydrogenase, no gene assigned.
- ATP + H2O => PPI + AMP in the cytosol. ucleoside triphosphate pyrophosphohydrolase, no gene assigned.
- GTP + H2O => PPI + GMP in the cytosol. ucleoside triphosphate pyrophosphohydrolase, no gene assigned.
- CMP + H2O => CYTD + PI in the cytosol. Adenosine kinase, no gene assigned.
- CYTD + H2O => NH3 + URI in the cytosol. Cytidine deaminase, no gene assigned.
- AMP + H2O => ADN + PI in the cytosol. Adenosine kinase, no gene assigned.
- DAMP + H2O => DA + PI in the cytosol. Adenosine kinase, no gene assigned.
- DA + H2O => NH3 + DIN in the cytosol. Adenosine deaminase, no gene assigned.
- ATP => CAMP + PPI in the cytosol. Adenylate cyclase, no gene assigned.
- GTP => CGMP + PPI in the cytosol. Adenylate cyclase, no gene assigned.
- IDP + ATP <=> ITP + ADP in the cytosol. Nucleoside-diphosphate kinase, no gene assigned.
- ITP + H2O => PPI + IMP in the cytosol. ucleoside triphosphate pyrophosphohydrolase, no gene assigned.
- GTP + H2O => P3I + GSN in the cytosol. Deoxyguanosinetriphosphate triphosphohydrolase, no gene assigned.
- GTP + ATP => GDPTP + AMP in the cytosol. GTP diphosphokinase, no gene assigned.
- GDPTP + H2O => GU5DP3DP + PI in the cytosol. pppGpp 5'-phosphohydrolase, no gene assigned.
- GU5DP3DP + H2O => PPI + GDP in the cytosol. Guanosine-3',5'-bis(diphosphate) 3'-pyrophosphohydrolase, no gene assigned.
- AMP + ATP <=> 2 ADP in the cytosol. Adenylate kinase, no gene assigned.
- GDP + ATP <=> GTP + ADP in the cytosol. nucleoside-diphosphate kinase, no gene assigned.
- ATP + HMP => ADP + AHMMPYRP in the cytosol. Hydroxymethylpyrimidine kinase, no gene assigned.
- AHMMPYRP + ATP => AHMMPYRPP + ADP in the cytosol. Phosphomethylpyrimidine kinase, no gene assigned.
- THIAMINE + ATP => THP + ADP in the cytosol. Thiamine kinase, no gene assigned.
- P35C + NADPH + NADH => HPRO + NADP + NAD in the cytosol. pyrroline-5-carboxylate reductase, no gene assigned.
- HYDROXYAKG => GLYOX + PYR in the cytosol. 4-hydroxy-2-oxoglutarate aldolase, no gene assigned.
- P35C + NAD + 2 H2O => NADH + E4HG + H H1 in the cytosol. 1-pyrroline-5-carboxylate dehydrogenase, no gene assigned.
- P35C + NADP + 2 H2O => NADPH + E4HG + H H1 in the cytosol. 1-pyrroline-5-carboxylate dehydrogenase, no gene assigned.
- OADIPATE + COA + NAD => GLUTCOA + CO2 + NADH + H H1 in the cytosol. Oxoglutarate dehydrogenase (lipoamide), no gene assigned.
- G3PI + H2O => MYOINOSITOL + GL3P in the cytosol. Glycerophosphodiester glycerophosphohydrolase, no gene assigned.
- MINO1P + H2O => PI + MYOINOSITOL in the cytosol. Myo-inositol-1(or 4)-monophosphatase, no gene assigned.
- NADGLUCOSA6P + H2O => GA6P + AC in the cytosol. N-acetylglucosamine-6-phosphate deacetylase, no gene assigned.
- 2 DALA + ATP <=> ALAALA + PI + ADP in the cytosol. D-alanine--D-alanine ligase, no gene assigned.
- COA => PAP + ACP in the cytosol. Holo-[acyl-carrier protein] synthase, no gene assigned.
- NICOTINAMIDE + H2O => NAC + NH3 in the cytosol. nicotinamidase, no gene assigned.
- H2O + NAD => AMP + NMN in the cytosol. NAD+ diphosphatase, no gene assigned.
- NADPH + NAD <=> NADP + NADH in the cytosol. NAD(P) transhydrogenase, no gene assigned.
- NAD + ATP => NADP + ADP in the cytosol. NAD kinase, no gene assigned.
- GTP + H2O => FPNTP in the cytosol. GTP cyclohydrolase I, no gene assigned.
- H2O + FPNTP => DPNTP + FOR in the cytosol. GTP cyclohydrolase I, no gene assigned.
- DPNTP => DTTOAO in the cytosol. GTP cyclohydrolase I, no gene assigned.
- DTTOAO => DNPTERINP3 + H2O in the cytosol. GTP cyclohydrolase I, no gene assigned.
- DNPTERINP3 + H2O => DNPTERINP + PI in the cytosol. ATP-dependent DNA helicase, no gene assigned.
- DNPTERINP + H2O => DNPTERIN + PI in the cytosol. ATP-dependent DNA helicase, no gene assigned.
- DNPTERIN => GLYCOLALD + AHMDPTERIDINE in the cytosol. Dihydroneopterin aldolase, no gene assigned.
- AHMDPTERIDINE + ATP => DPTERINPP + AMP in the cytosol. 2-amino-4-hydroxy-6-hydroxymethyldihydropteridine pyrophosphokinase, no gene assigned.
- GLYCOLALD + NAD + H2O => NADH + GLYCOLATE + H H1 in the cytosol. glycolaldehyde dehydrogenase, no gene assigned.
- O2 + GLYCOLATE => H2O2 + GLYOX in the cytosol. (S)-2-hydroxy-acid oxidase, no gene assigned.
- DNPTERINP3 + 3 H2O => DNPTERIN + 3 PI in the cytosol. alkaline phosphatase, no gene assigned.
- GTP + 3 H2O => PPI + DPRAPYR + FOR in the cytosol. GTP cyclohydrolase II, no gene assigned.
- DPRAPYR + H2O => A6PRsylAU + NH3 in the cytosol. diaminohydroxyphosphoribosylaminopyrimidine deaminase, no gene assigned.
- 2 H2O2 => 2 H2O + O2 in the cytosol. Catalase, no gene assigned.
- SLF + ATP + H2O => APS + PPI + H H1 in the cytosol. Sulfate adenylyltransferase, no gene assigned.
- APS + ATP => PAPS + ADP in the cytosol. Adenylylsulfate kinase, no gene assigned.
- CO2 + H2O <=> H2CO3 in the cytosol. Carbonate dehydratase, no gene assigned.
- 2 GSH + H2O2 => GSSG + 2 H2O in the cytosol. glutathione peroxidase, no gene assigned.
- GSH + H2O => CYSGLY + GLT in the cytosol. gamma-glutamyltransferase, no gene assigned.
- CYSGLY + H2O => CYS + GLY in the cytosol. putative gamma-glutamyltranspeptidase, no gene assigned.
- CHOLINE + FAD => BETAINEALD + FADH2 in the cytosol. Choline dehydrogenase, no gene assigned.
- BETAINEALD + H2O + O2 => BETAINE + H2O2 in the cytosol. betaine aldehyde:oxygen oxidoreductase, no gene assigned.
- BETAINEALD + NAD + H2O => BETAINE + NADH + 2 H H1 in the cytosol. Betaine-aldehyde dehydrogenase, no gene assigned.
- METH + H2O2 => FORMAL + 2 H2O in the cytosol. catalase, no gene assigned.
- OXOPENTENOATE + H2O => HKVALERATE in the cytosol. 2-oxopent-4-enoate hydratase, no gene assigned.
- HKVALERATE => ACAL + PYR in the cytosol. cyclase, no gene assigned.
- OXOPENTENOATE + H2O => PYR + ACAL in the cytosol. 2-oxopent-4-enoate hydratase, no gene assigned.
- PPI + H2O => 2 PI in the cytosol. putative inorganic pyrophosphatase, no gene assigned.
- HEXANOATE + COA + ATP => C060COA + AMP + PPI in the cytosol. acylCoA synthases, no gene assigned.
- OCTANOATE + COA + ATP => C080COA + AMP + PPI in the cytosol. acylCoA synthases, no gene assigned.
- DECANOATE + COA + ATP => C100COA + AMP + PPI in the cytosol. acylCoA synthases, no gene assigned.
- DODECANOATE + COA + ATP => C120COA + AMP + PPI in the cytosol. acylCoA synthases, no gene assigned.
- TETRADECANOATE + COA + ATP => C140COA + AMP + PPI in the cytosol. acylCoA synthases, no gene assigned.
- HEXADECANOATE + COA + ATP => C160COA + AMP + PPI in the cytosol. acylCoA synthases, no gene assigned.
- HEPTADECANOATE + COA + ATP => C160COA + AMP + PPI in the cytosol. acylCoA synthases, no gene assigned.
- C170COA + FAD + NAD + COA => C160COA + FADH2 + NADH + AACETYLCOA in the cytosol. acyl-CoA dehydrogenase fadE1-36 AND enoyl-CoA hydratase/isomerase echA1-21 AND 3-hydroxyacyl-CoA dehydrogenase fadB2-5 AND acetyl-CoA C-acetyltransferase fadA2-12, no gene assigned.
- LRIBULOSE + ATP => LRIBULOSE5P + ADP in the cytosol. ribulokinase, no gene assigned.
- LRIBULOSE5P <=> LXYLULOSE5P in the cytosol. isomerase, no gene assigned.